# LEIVAR_SSTF-C7_WT-R1-WT-RC-PIFQ-D/WT-D_UP

Organism: Arabidopsis thaliana
Source: PlantGSEA

Induced SSTF Class 7 genes that are Induced in WT-R1, WT-Rc and/or pifq-D relative to WT-D.  (Dataset3 PubmedID:19920208)

Genes (115):
GLK2, DIR1, TT5, AT2G40400, AT2G21220, ABCF5, AT1G52870, CYP96A12, ATH13, HB-12, PAP8, GUN4, AT5G48490, CYP81F4, RPT2, ZFN1, STN7, THI2.2, AT4G15620, CEP3, TAT7, MYB16, AT1G14345, JAC1, AT5G57345,
NIA2, AT1G54740, AT4G33660, CCA1, CP12-2, PHT4;1, SIGA, RVE8, BBX18, HCF173, HEMA1, CLA1, AT2G35260, AT1G18810, BETA-OHASE 2, RVE1, STO, SWEET2, CRY3, AT1G15290, IREG3, LHCB2.2, AT3G29240, STH, AT5G64850,
CDSP32, AT4G27700, AT5G08050, GUN5, AT1G72030, AT3G56290, LHCB4.2, AT1G78820, PSY, COL1, COL2, AT5G55620, ECS1, SNZ, LHCA1, LHB1B1, XTH7, CYCP2;1, AT4G38840, NCS1, ATMYC1, AT4G24700, HYR1, ABA1, AT5G56850,
FLS1, MSRB6, PHOT2, BLH6, AT5G35970, FADA, OFP18, EPR1, AT1G44000, SLP1, HCF107, 4CL3, RGF9, AT2G34620, AT3G54500, UGT78D1, CNGC12, ABCG22, KEA3, AGT, CYP706A6, AT5G47610, AT2G03750, MAKR3, MSRB1,
EXPA1, FAD5, CDF3, GGT1, CLH1, KAI2, AT5G13770, ENODL2, CSLB04, AT1G60590, LHCB3, EXPA10, CH1, LON2, LHCB2.3

Collection: Literature
